Text mining of the figure suggests these Homo sapiens genes: TOLLIP, MT-CO2, GSK3A
Text mining of the figure suggests these Mus musculus genes: Tollip, mt-Co2, Gsk3a

Caption: MSC PGE2 secretion reprograms M1 via two independent pathways to M2 macrophages. A: MSCs secrete PGE2, which binds to the EP4 receptors on M1 macrophages and facilitates their transition to M2 macrophages. B: PGE2 binding to EP4 receptors activates two independent pathways (1) the PI3k pathway which inhibits NF-kβ simulation of pro-inflammatory cytokines such as TNF-α and IL12 and (2) the cAMP pathway which leads to the inhibition of GSK and subsequent activation of CREB signaling, which leads to the transcription of genes associated with the M2 macrophage phenotype.
Paper: Fractional Factorial Design to Investigate Stromal Cell Regulation of Macrophage Plasticity. Jeffrey A. Barminko, et al. Biotechnol Bioeng. ;111(11):2239-2251. PMC5928506, F8
Pathway figure: MSC PGE2 secretion reprograms M1 via two independent pathways to M2 macrophages
